EC 1.7.2.1: nitrite reductase (NO-forming) (BRENDA) (part 5 of 6)

Protein in Tetrasphaera japonica: A0A077M3S9 [Adhikari 2017]
Reaction and mechanism in Tetrasphaera japonica: nitric oxide + H2O + ferricytochrome c = nitrite + ferrocytochrome c + 2 H+ (catalytic mechansim, overview) [Adhikari 2017]
Natural substrates and products in Tetrasphaera japonica: nitrite + ferrocytochrome c + 2 H+ -> nitric oxide + H2O + ferricytochrome c [Adhikari 2017]
Cofactors in Tetrasphaera japonica: cytochrome c [Adhikari 2017]
Function in Tetrasphaera japonica: evolution (the copper-containing nitrite reductase is observed in mostly gram negative denitrifying soil bacteria. The microorganisms containing the copper-containing nitrite reductase are typically found in the low oxygen containing environments) [Adhikari 2017]; physiological function (Nirk is a copper-containing nitrite reductase (CuNiR) and a key catalytic enzyme in the environmental denitrification process that helps to produce nitric oxide from nitrite, molecular mechanism of denitrification process, overview) [Adhikari 2017]
Subunits in Tetrasphaera japonica: structure-based comparative modeling of NirK proteins, evaluation, overview. Comparison and analysis of active sites, multiple domain structure [Adhikari 2017]
Cloning in Tetrasphaera japonica: gene nirK, sequence comparisons, and phylogenetic analysis and tree [Adhikari 2017]
Names used in Tetrasphaera japonica: copper-containing nitrite reductase [Adhikari 2017]; CuNIR [Adhikari 2017]

Protein in Tetrasphaera jenkinsii: A0A077MDD6 [Adhikari 2017]
Reaction and mechanism in Tetrasphaera jenkinsii: nitric oxide + H2O + ferricytochrome c = nitrite + ferrocytochrome c + 2 H+ (catalytic mechansim, overview) [Adhikari 2017]
Natural substrates and products in Tetrasphaera jenkinsii: nitrite + ferrocytochrome c + 2 H+ -> nitric oxide + H2O + ferricytochrome c [Adhikari 2017]
Cofactors in Tetrasphaera jenkinsii: cytochrome c [Adhikari 2017]
Function in Tetrasphaera jenkinsii: evolution (the copper-containing nitrite reductase is observed in mostly gram negative denitrifying soil bacteria. The microorganisms containing the copper-containing nitrite reductase are typically found in the low oxygen containing environments) [Adhikari 2017]; physiological function (Nirk is a copper-containing nitrite reductase (CuNiR) and a key catalytic enzyme in the environmental denitrification process that helps to produce nitric oxide from nitrite, molecular mechanism of denitrification process, overview) [Adhikari 2017]
Subunits in Tetrasphaera jenkinsii: structure-based comparative modeling of NirK proteins, evaluation, overview. Comparison and analysis of active sites, multiple domain structure [Adhikari 2017]
Cloning in Tetrasphaera jenkinsii: gene nirK, sequence comparisons, and phylogenetic analysis and tree [Adhikari 2017]
Names used in Tetrasphaera jenkinsii: copper-containing nitrite reductase [Adhikari 2017]; CuNIR [Adhikari 2017]

Protein in Alcaligenes faecalis S-6: S-6 [Wijma 2004, Boulanger 2003, Wijma 2007]; nirK (P38501) [Wijma 2006b, Tocheva 2008]
Natural substrates and products in Alcaligenes faecalis S-6: nitrite + reduced pseudoazurin <=> NO + oxidized pseudoazurin [Wijma 2004]; nitrite + ferrocytochrome c -> NO + H2O + ferricytochrome c [Boulanger 2003]
Substrates and products in Alcaligenes faecalis S-6: nitrite + reduced pseudoazurin + H+ <=> nitric oxide + oxidized pseudoazurin + H2O [Wijma 2004]; nitrite + reduced methyl viologen -> NO + oxidized methyl viologen + H2O [Boulanger 2003]; nitrite + reduced pseudoazurin -> NO + oxidized pseudoazurin [Wijma 2006b]; the active site residue is Ile257. The small molecules formate, acetate and nitrate mimic the substrate by having at least two oxygen atoms for bidentate coordination to the type 2 copper atom and interacting wit the oxidized catalytic metal ion, overview. Nitrite and the substrate mimic bind in the same asymmetric, bidentate manner [Tocheva 2008]; nitrite + H2O + reduced pseudoazurin -> nitric oxide + H+ + pseudoazurin (reduction of pseudoazurin by ascorbate) [Tocheva 2008]

Protein in Thiobacillus denitrificans: studied in [Hole 1996, Silvestrini 1994]
Substrates and products in Thiobacillus denitrificans: NO2 + reduced methyl viologen -> NO + oxidized methylviologen [Hole 1996]
Specific activity in Thiobacillus denitrificans: 2.1 µmol/min/mg (nitrite reduction, elctron donor methyl viologen) [Hole 1996]
Localisation in Thiobacillus denitrificans: membrane (equally distributed between the soluble- and the membrane fraction) [Hole 1996]
Subunits in Thiobacillus denitrificans: dimer (2 * 66000, SDS-PAGE) [Hole 1996]; dimer [Silvestrini 1994]
Molecular weight in Thiobacillus denitrificans: 66000 Da (2 * 66000, SDS-PAGE) [Hole 1996]; 100000 Da (gel filtration) [Hole 1996]

Protein in Geobacillus kaustophilus: GK0767 (Q5L1X8) [Fukuda 2014a]
Substrates and products in Geobacillus kaustophilus: nitric oxide + H2O + ferricytochrome c551 -> nitrite + ferrocytochrome c551 + 2 H+ [Fukuda 2014a]
Metals and ions in Geobacillus kaustophilus: copper (two His nitrogen atoms (His126 and His174), and two sulfur atoms, one from Cys166 and the other from Met179, coordinate the Cu atom) [Fukuda 2014a]
KM in Geobacillus kaustophilus: 0.079 mM for ferricytochrome c551 (pH 8.0, 25°C) [Fukuda 2014a]
kcat in Geobacillus kaustophilus: 796 s-1 for ferricytochrome c551 (pH 8.0, 25°C) [Fukuda 2014a]
kcat/KM in Geobacillus kaustophilus: 10100 mM-1 s-1 for ferricytochrome c551 (pH 8.0, 25°C) [Fukuda 2014a]
Crystal structure in Geobacillus kaustophilus: structures of copper-containing nitrite reductase NiR and the N-terminal 68 residue-deleted mutant, at resolutions of 1.3 A and 1.8 A, respectively. Both structures show a striking resemblance with the overall structure of the well-known copper-containing nitrite reductases composed of two Greek key beta-barrel domains. The N-terminal region has one beta-strand and one alpha-helix extended to the northern surface of the type-1 copper site. This region contributes to the transient binding with the partner protein during the interprotein electron transfer reaction in the Geobacillus system. The region is directly involved in the specific partner recognition [Fukuda 2014a]
Names used in Geobacillus kaustophilus: GK0767 [Fukuda 2014a]

Protein in Marinobacter nauticus: studied in [Pedroso 2016, Silveira 2015]
Natural substrates and products in Marinobacter nauticus: nitric oxide + H2O + ferricytochrome c552 -> nitrite + ferrocytochrome c552 + 2 H+ [Pedroso 2016]
Substrates and products in Marinobacter nauticus: nitric oxide + H2O + ferricytochrome c -> nitrite + ferrocytochrome c + 2 H+ [Pedroso 2016]; nitric oxide + H2O + oxidized phenazine methosulfate -> nitrite + reduced phenazine methosulfate + 2 H+ (phenazine methosulfate can serve as reducing agents and trigger catalytic activity if the assay is performed in relatively long time windows) [Pedroso 2016]; nitric oxide + H2O + oxidized phenosafranin -> nitrite + reduced phenosafranin + 2 H+ (phenosafranin can serve as reducing agents and trigger catalytic activity if the assay is performed in relatively long time windows) [Pedroso 2016]
Crystal structure in Marinobacter nauticus: molecular docking simulations with cytochrome c552 or cytochrome c show that hydrophobic interactions favor the formation of complexes where the heme c domain of the enzyme is the principal docking site. Only for cytochrome c552 the preferential areas of contact and Fe-Fe distances between heme groups of the redox partners allow establishing competent electron transfer pathways. The coupling of the enzyme with chemical redox mediators is not energetically favorable [Pedroso 2016]
Application in Marinobacter nauticus: analysis (upon coimmobilization of cytochrome cd1 nitrite reductase Mhcd1 and cytochrome c552 on silver electrodes coated with self-assembled monolayers, cytochrome c552 retains its native properties, while the redox potential of apparently intact Mhcd1 undergoes an about 150 mV negative shift upon adsorption. Neither of the immobilization strategies results in an active Mhcd1) [Silveira 2015]
Names used in Marinobacter nauticus: cd1NiR [Silveira 2015]

Protein in uncultured bacterium: studied in [Hira 2012]
Substrates and products in uncultured bacterium: nitrite + reduced benzyl viologen -> nitric oxide + oxidized benzyl viologen [Hira 2012]
Metals and ions in uncultured bacterium: copper (copper atoms are coordinated by H122, C159, H168, and M173 for the type 1 Cu site and H127, H158, and H321 for the type 2 Cu site. The absorption spectrum of NirK displays two peaks at 598 and 449 nm characteristic for type I Cu proteins) [Hira 2012]
KM in uncultured bacterium: 0.25 mM for nitrite (pH 6.5, 25°C) [Hira 2012]
Crystal structure in uncultured bacterium: homology modeling based on PDB entry 1BKW. Model demonstrates that the enzyme can be folded into two cupredoxin domains of the well-known CuNIR structure and implies that the conserved residues H122, D125, H127, H158, C159, H168, M173,H272, and H321 form the type 1 and type 2 Cu sites [Hira 2012]
Cloning in uncultured bacterium: expression in Escherichia coli [Hira 2012]
Names used in uncultured bacterium: NirK [Hira 2012]

Protein in Candidatus Jettenia caeni: KSU1_D0929 (I3IR93) [Hira 2020]
Substrates and products in Candidatus Jettenia caeni: nitric oxide + H2O + ferricytochrome c B0428 -> nitrite + ferrocytochrome c B0428 + 2 H+ [Hira 2020]
Metals and ions in Candidatus Jettenia caeni: copper [Hira 2020]
kcat in Candidatus Jettenia caeni: 1.9 s-1 for ferricytochrome c B0428 (pH 5.5, 25°C) [Hira 2020]
Variants in Candidatus Jettenia caeni: C43S (mutation leads to disruption of a disulfide bridge. Mutant is a trimer in solution and shows similar spectroscopic properties and enzymatic activity as the wild-type using dithionite as reductant. The kcat values of C43S mutant decrease to about 20% of wild-type when reduced B0428 is used as an electron donor) [Hira 2020]
Subunits in Candidatus Jettenia caeni: hexamer (homohexameric structure with three disulfide bridges between homotrimers, crystallyzation data) [Hira 2020]
Names used in Candidatus Jettenia caeni: KSU1_D0929 [Hira 2020]

Protein in Haloferax denitrificans: studied in [Ichiki 2001]
Substrates and products in Haloferax denitrificans: nitrite + ferrocytochrome c -> nitric oxide + H2O + ferricytochrome c [Ichiki 2001]
Metals and ions in Haloferax denitrificans: copper (green copper enzyme) [Ichiki 2001]
Subunits in Haloferax denitrificans: dimer (2 * 64000, SDS-PAGE) [Ichiki 2001]
Molecular weight in Haloferax denitrificans: 64000 Da (2 * 64000, SDS-PAGE) [Ichiki 2001]; 127000 Da (gel filtration) [Ichiki 2001]

Protein in Neisseria meningitidis: aniA (Q9JYE1) (wild-type strain MC58, gene nitrite reductase aniA) [Stefanelli 2008]
Natural substrates and products in Neisseria meningitidis: a conserved and functional aniA gene is not essential for meningococcal survival [Stefanelli 2008]
Variants in Neisseria meningitidis: H280L (a naturally occuring, enzyme-inactivating mutation in the disease-associated strain i1332, a 9-residues insertion located close to the type I Cu-site and mutation of the catalytic histidine at position 280) [Stefanelli 2008]
Cloning in Neisseria meningitidis: gene aniA, DNA and amino acid sequence determination and analysis, expression and phylogenetic analysis, recombinant expression of wild-type and mutant enzymes in Escherichia coli [Stefanelli 2008]
Names used in Neisseria meningitidis: AniA [Stefanelli 2008]; nitrite reductase [Stefanelli 2008]

Protein in Bos taurus: studied in [Basu 2008]
Natural substrates and products in Bos taurus: nitrite + electron donor -> NO + oxidized electron donor + H2O (mitochondrial electron carrier cytochrome c can also effectively reduce nitrite to NO. This nitrite reductase activity is highly regulated as it is dependent on pentacoordination of the heme iron in the protein and occurs under anoxic and acidic conditions. In the presence of nitrite, pentacoordinate cytochrome c generates bioavailable NO that is able to inhibit mitochondrial respiration) [Basu 2008]
Cofactors in Bos taurus: heme (nitrite reductase activitiy of cytochrome c is dependent on the pentacoordination of the heme iron) [Basu 2008]
Metals and ions in Bos taurus: Iron (nitrite reductase activitiy of cytochrome c is dependent on the pentacoordination of the heme iron) [Basu 2008]
Source tissue in Bos taurus: commercial preparation [Basu 2008]; heart [Basu 2008]

Protein in Pseudomonas stutzeri ZoBell / ATCC 14405: studied in [Farver 2003]; nirS (P24040) (strain ZoBell ATCC 14405) [van Wonderen 2007]
Natural substrates and products in Pseudomonas stutzeri ZoBell / ATCC 14405: nitrite + ferrocytochrome c -> NO + H2O + ferricytochrome c [Farver 2003]
Substrates and products in Pseudomonas stutzeri ZoBell / ATCC 14405: O2 + ferrocytochrome c -> H2O + ferricytochrome c [Farver 2003]; activity is associated with histidine/methionine coordination at heme c, and the cytochrome cd1 is activated by exposure to its physiological substrate without the necessity of passing through the reduced state, reactivity toward nitrite is also observed for oxidized cytochrome cd1 from Pseudomonas stutzeri suggesting a more general involvement of the EPR-silent FeIII heme d1 species in nitrite reduction [van Wonderen 2007]

Protein in Pseudomonas fluorescens: studied in [Coyne 1990]
Localisation in Pseudomonas fluorescens: cell membrane (associated with) [Coyne 1990]; periplasmic space [Coyne 1990]
Source tissue in Pseudomonas fluorescens: culture condition:aerobically-grown cell (the enzyme is synthesized exclusively in) [Coyne 1990]
Names used in Pseudomonas fluorescens: cytochrome cd1 nitrite reductase [Coyne 1990]

Protein in Cutibacterium acnes: Q6ABN0 [Nojiri 2009]
Crystal structure in Cutibacterium acnes: recombinant soluble domain, residues 483-913, to 2.4 A [Nojiri 2009]
Cloning in Cutibacterium acnes: expression of the soluble domain, residues 483-913, in Escherichia coli [Nojiri 2009]
Purification in Cutibacterium acnes: recombinant soluble domain [Nojiri 2009]

Protein in synthetic construct: studied in [Isoda 2009, Kujime 2008]
Substrates and products in synthetic construct: electrocatalytic reduction of nitrite to NO by CuMe2bpaCl2, as a model for the active site of copper containing nitrite reductase. The 77-K EPR spectrum of CuMe2bpaCl2 in the collagen matrix reveals the typical axial signals of a tetragonal Cu2+ chromophore. The redox potential is -63 mV at pH 5.5. In the presence of nitrite, an increase in the cathodic current is observed in the cyclic voltammogram of CuMe2bpaCl2 in the collagen matrix. Upon reaching -300 mV, a linear generation of NO is observed for the CuMe2bpaCl2/collagen film-coated electrode. The relationship between the rate of NO generation and the nitrite concentration in solution using the Michaelis-Menten equation, results in Vmax 3.16 nM per s and Km 1.1 mM at pH 5.5. The current increase and the reaction rate are dependent on the pH of the solution. The mechanism of nitrite reduction by the copper complex in the collagen matrix is the same mechanism as that of the enzyme in aqueous solution [Isoda 2009]; study on structure-function relationship using copper(I)-nitrite complexes with sterically hindered tris(4-imidazolyl)carbinols such as tris(1-methyl-2-ethyl-4-imidazolyl)carbinol, tris(1-methyl-2-isopropyl-4-imidazolyl)carbinol, or tris(1-pyrazolyl)methanes such as tris(3,5-dimethyl-1-pyrazolyl)methane or tris(3,5-diethyl-1-pyrazolyl)methane, and tris(3,5-diisopropyl-1-pyrazolyl)methane. All of these complexes are good functional models of Cu-NiR that form NO and copper(II) acetate complexes well from reactions with acetic acid under anaerobic conditions. The copper(I) nitrite complex with the tris(1-methyl-2-ethyl-4-imidazolyl)carbinol ligand, which is similar to the highly conserved three-histidine (His)3 ligand environment in the catalytic site of Cu-NiR, has the highest Cu-NiR activity [Kujime 2008]
Crystal structure in synthetic construct: structures of copper(I)-nitrite complexes with sterically hindered tris(4-imidazolyl)carbinols such as tris(1-methyl-2-ethyl-4-imidazolyl)carbinol, tris(1-methyl-2-isopropyl-4-imidazolyl)carbinol, or tris(1-pyrazolyl)methanes such as tris(3,5-dimethyl-1-pyrazolyl)methane or tris(3,5-diethyl-1-pyrazolyl)methane, and tris(3,5-diisopropyl-1-pyrazolyl)methane reveal mononoclear ny1-N-bound nitrite complexes with a distorted tetrahedral geometry [Kujime 2008]

Protein in Nitrososphaera viennensis EN76: nirK (A0A060HKX3) [Kobayashi 2018]
Substrates and products in Nitrososphaera viennensis EN76: enzyme catalyzes the reduction of NO2- to NO, the oxidation of hydroxylamine (NH2OH) to NO, reaction of EC 1.7.2.6, and the production of N2O from NH2OH and NO2 [Kobayashi 2018]; nitrite + reduced benzyl viologen -> NO + oxidized benzyl viologen [Kobayashi 2018]; nitrite + reduced phenazine methosulfate -> NO + oxidized phenazine methosulfate [Kobayashi 2018]

Protein in Hyphomicrobium denitrificans A3151: A3151 [Xie 2004]
Natural substrates and products in Hyphomicrobium denitrificans A3151: nitrite + reduced electron donor -> NO + H2O + oxidized electron donor [Xie 2004]
Substrates and products in Hyphomicrobium denitrificans A3151: nitrite + reduced azurin -> NO + H2O + oxidized azurin [Xie 2004]

Protein in Achromobacter cycloclastes IAM1013: IAM1013 [Yamaguchi 2005]
Substrates and products in Achromobacter cycloclastes IAM1013: nitrite + reduced benzyl viologen -> NO + H2O + oxidized benzyl viologen [Yamaguchi 2005]; nitrite + reduced pseudoazurin -> NO + oxidized pseudoazurin (the rate-determining step in the enzyme reaction sequence is not the intermolecular electron transfer process between pseudoazurin and AcNIR, but the reduction of substrate by AcNIR in the steady-state assay system) [Yamaguchi 2005]

Protein in Magnetospirillum gryphiswaldense: A4TUE6 [Li 2013]
Function in Magnetospirillum gryphiswaldense: physiological function (deletion of cytochrome cd1-type nitrite reductase NirS gene or gene NirN results in impaired growth and smaller, fewer, and aberrantly shaped magnetite crystals during nitrate reduction. Nitrite reduction is completely abolished in the DELTAnirS mutant. NirN is required for full reductase activity of NirS by maintaining a proper form of d1 heme for holo-cytochrome cd1 assembly) [Li 2013]
Names used in Magnetospirillum gryphiswaldense: NirS [Li 2013]

Protein in Pseudoalteromonas haloplanktis: studied in [Tsuda 2013]
Metals and ions in Pseudoalteromonas haloplanktis: copper (the C-terminal cytochrome c domain is located at the surface of the type 1 copper site in the N-terminal domain from the adjacent subunit. The heme-to-Cu distance of 10.6 A is comparable to the transient electron transfer complex of normal Cu-nitrite reductase with cytochrome c) [Tsuda 2013]
Crystal structure in Pseudoalteromonas haloplanktis: to 1.95 A resolution. The naturally fused type of Cu-nitrite reductase tethering a cytochrome c at the C-terminus folds as a unique trimeric domain-swapped structure and has a self-sufficient electron flow system. The C-terminal cytochrome c domain is located at the surface of the type 1 copper site in the N-terminal domain from the adjacent subunit. The heme-to-Cu distance of 10.6 A is comparable to the transient electron transfer complex of normal Cu-nitrite reductase with cytochrome c. The cytochrome c-Cu-nitrite reductase domain interaction is highly transient. An electron is directly transferred from the partner to the type 1 copper [Tsuda 2013]

Protein in Bradyrhizobium oligotrophicum S58: nirK (M4Z2Q6) [Adhikari 2017]; nirK (M4Z2Q6), S58_68210 (M4ZG55) (nirK (M4Z2Q6): isoform NirK; S58_68210 (M4ZG55): isoform NirS) [Sanchez 2018]
Natural substrates and products in Bradyrhizobium oligotrophicum S58: nitrite + ferrocytochrome c + 2 H+ -> nitric oxide + H2O + ferricytochrome c [Adhikari 2017]

Protein in Nitrososphaera viennensis JCM19564: studied in [Kobayashi 2018]
Natural substrates and products in Nitrososphaera viennensis JCM19564: nitrite + ferrocytochrome c + 2 H+ -> nitric oxide + H2O + ferricytochrome c [Kobayashi 2018]
Substrates and products in Nitrososphaera viennensis JCM19564: nitrite + reduced benzyl viologen + 2 H+ -> nitric oxide + H2O + oxidized benzyl viologen [Kobayashi 2018]

Protein in Pseudomonas aeruginosa 5276: studied in [Sar 1999]
Natural substrates and products in Pseudomonas aeruginosa 5276: nitrite reductase from Pseudomonas aeruginosa released by antimicrobial agents and complement induces interleukin-8 production in bronchial epithelial cells [Sar 1999]

Protein in Hydrogenobacter thermophilus TK-6 / IAM 12695: nirS (Q3LGA9) [Suzuki 2006]
Substrates and products in Hydrogenobacter thermophilus TK-6 / IAM 12695: nitrite + reduced hydroquinone -> nitric oxide + H2O + hydroquinone [Suzuki 2006]

Protein in Mus musculus: studied in [Panesar 2006]
Source tissue in Mus musculus: Leydig cell MLTC-1 [Panesar 2006]

Protein in Physeter catodon: studied in [Lin 2012]
Crystal structure in Physeter catodon: molecular modeling of myglobin mutant L29H/F43Y with or without nitrite shows the necessary structural features of native cytochrome cd1 nitrite reductase and that the protein can provide comparable interactions with nitrite as in native nitrite reductase [Lin 2012]

Protein in Haloferax mediterranei DSM 1411: nirK (D0RAY2) [Esclapez 2013]
Substrates and products in Haloferax mediterranei DSM 1411: nitrite + reduced methyl viologen -> NO + oxidized methyl viologen + H2O [Esclapez 2013]

Protein in Geobacillus thermodenitrificans NG80-2: nirK (A4IL26) [Lintuluoto 2016, Fukuda 2014b]
Natural substrates and products in Geobacillus thermodenitrificans NG80-2: nitrite + ferrocytochrome c + 2 H+ -> nitric oxide + H2O + ferricytochrome c [Lintuluoto 2016, Fukuda 2014b]

Protein in Azospirillum lipoferum 4B: nirK (G7ZE78) [Adhikari 2017]
Natural substrates and products in Azospirillum lipoferum 4B: nitrite + ferrocytochrome c + 2 H+ -> nitric oxide + H2O + ferricytochrome c [Adhikari 2017]

Protein in Phaeobacter gallaeciensis 2.10: studied in [Adhikari 2017]
Natural substrates and products in Phaeobacter gallaeciensis 2.10: nitrite + ferrocytochrome c + 2 H+ -> nitric oxide + H2O + ferricytochrome c [Adhikari 2017]

Protein in Pseudomonas protegens CHA0: nirK (A0A2C9EU40) [Adhikari 2017]
Natural substrates and products in Pseudomonas protegens CHA0: nitrite + ferrocytochrome c + 2 H+ -> nitric oxide + H2O + ferricytochrome c [Adhikari 2017]

Protein in Sinorhizobium fredii USDA 257: I3X948 [Adhikari 2017]
Natural substrates and products in Sinorhizobium fredii USDA 257: nitrite + ferrocytochrome c + 2 H+ -> nitric oxide + H2O + ferricytochrome c [Adhikari 2017]

Protein in Tetrasphaera japonica T1-X7: A0A077M3S9 [Adhikari 2017]
Natural substrates and products in Tetrasphaera japonica T1-X7: nitrite + ferrocytochrome c + 2 H+ -> nitric oxide + H2O + ferricytochrome c [Adhikari 2017]

References:
[Hole 1996] Hole, U.H.; Vollack, K.U.; Zumft, W.G.; Eisenmann, E.; Siddiqui, R.A.; Friedrich, B.; Kroneck, P.M.H. Characterization of the membranous denitrification enzymes nitrite reductase (cytochrome cd1) and copper-containing nitrous oxide reductase from Thiobacillus denitrificans (1996), Arch. Microbiol., 165, 55-61.
[Silvestrini 1994] Silvestrini, M.C.; Falcinelli, S.; Ciabatti, I.; Cutruzzola, F.; Brunori, M. Pseudomonas aeruginosa nitrite reductase (or cytochrome oxidase): an overview (1994), Biochimie, 76, 641-654.
[Ichiki 2001] Ichiki, H.; Tanaka, Y.; Mochizuki, K.; Yoshimatsu, K.; Sakurai, T.; Fujiwara, T. Purification, characterization, and genetic analysis of Cu-containing dissimilatory nitrite reductase from a denitrifying halophilic archaeon, Haloarcula marismortui (2001), J. Bacteriol., 183, 4149-4156.
[Xie 2004] Xie, Y.; Inoue, T.; Seike, N.; Matsumura, H.; Kanbayashi, K.; Itoh, K.; Kataoka, K.; Yamaguchi, K.; Suzuki, S.; Kai, Y.; Deligeer Crystallization and preliminary x-ray crystallographic studies of dissimilatory nitrite reductase isolated from Hyphomicrobium denitrificans A3151 (2004), Acta Crystallogr. Sect. D, D60, 2383-2386.
[Wijma 2004] Wijma, H.J.; Canters, G.W.; de Vries, S.; Verbeet, M.P. Bidirectional catalysis by copper-containing nitrite reductase (2004), Biochemistry, 43, 10467-10474.
[Farver 2003] Farver, O.; Kroneck, P.M.; Zumft, W.G.; Pecht, I. Allosteric control of internal electron transfer in cytochrome cd1 nitrite reductase (2003), Proc. Natl. Acad. Sci. USA, 100, 7622-7625.
[Boulanger 2003] Boulanger, M.J.; Murphy, M.E. Directing the mode of nitrite binding to a copper-containing nitrite reductase from Alcaligenes faecalis S-6: characterization of an active site isoleucine (2003), Protein Sci., 12, 248-256.
[Sar 1999] Sar, B.; Oishi, K.; Wada, A.; Hirayama, T.; Matsushima, K.; Nagatake, T. Nitrite reductase from Pseudomonas aeruginosa released by antimicrobial agents and complement induces interleukin-8 production in bronchial epithelial cells (1999), Antimicrob. Agents Chemother., 43, 794-801.
[Coyne 1990] Coyne, M.S.; Arunakumari, A.; Pankratz, H.S.; Tiedje, J.M. Localization of the cytochrome cd1 and copper nitrite reductases in denitrifying bacteria (1990), J. Bacteriol., 172, 2558-2562.
[Yamaguchi 2005] Yamaguchi, K.; Shuta, K.; Suzuki, S. Roles of Trp144 and Tyr203 in copper-containing nitrite reductase from Achromobacter cycloclastes IAM1013 (2005), Biochem. Biophys. Res. Commun., 336, 210-214.
[Wijma 2007] Wijma, H.J.; MacPherson, I.; Farver, O.; Tocheva, E.I.; Pecht, I.; Verbeet, M.P.; Murphy, M.E.; Canters, G.W. Effect of the methionine ligand on the reorganization energy of the type-1 copper site of nitrite reductase (2007), J. Am. Chem. Soc., 129, 519-525.
[Suzuki 2006] Suzuki, M.; Hirai, T.; Arai, H.; Ishii, M.; Igarashi, Y. Purification, characterization, and gene cloning of thermophilic cytochrome cd1 nitrite reductase from Hydrogenobacter thermophilus TK-6 (2006), J. Biosci. Bioeng., 101, 391-397.
[Wijma 2006b] Wijma, H.J.; Macpherson, I.; Alexandre, M.; Diederix, R.E.; Canters, G.W.; Murphy, M.E.; Verbeet, M.P. A rearranging ligand enables allosteric control of catalytic activity in copper-containing nitrite reductase (2006), J. Mol. Biol., 358, 1081-1093.
[Panesar 2006] Panesar, N.S.; Chan, K.W. Evidence for nitrite reductase activity in intact mouse Leydig tumor cells (2006), Steroids, 71, 984-992.
[Nojiri 2009] Nojiri, M.; Shirota, F.; Hira, D.; Suzuki, S. Expression, purification, crystallization and preliminary X-ray diffraction analysis of the soluble domain of PPA0092, a putative nitrite reductase from Propionibacterium acnes (2009), Acta Crystallogr. Sect. F, 65, 123-127.
[Tocheva 2008] Tocheva, E.I.; Eltis, L.D.; Murphy, M.E. Conserved active site residues limit inhibition of a copper-containing nitrite reductase by small molecules (2008), Biochemistry, 47, 4452-4460.
[Isoda 2009] Isoda, N.; Yokoyama, H.; Nojiri, M.; Suzuki, S.; Yamaguchi, K. Electroreduction of nitrite to nitrogen oxide by a copper-containing nitrite reductase model complex incorporated into collagen film (2009), Bioelectrochemistry, 77, 82-88.
[Stefanelli 2008] Stefanelli, P.; Colotti, G.; Neri, A.; Salucci, M.L.; Miccoli, R.; Di Leandro, L.; Ippoliti, R. Molecular characterization of nitrite reductase gene (aniA) and gene product in Neisseria meningitidis isolates: is aniA essential for meningococcal survival? (2008), IUBMB Life, 60, 629-636.
[Kujime 2008] Kujime, M.; Izumi, C.; Tomura, M.; Hada, M.; Fujii, H. Effect of a tridentate ligand on the structure, electronic structure, and reactivity of the copper(I) nitrite complex: role of the conserved three-histidine ligand environment of the type-2 copper site in copper-containing nitrite reductases (2008), J. Am. Chem. Soc., 130, 6088-6098.
[van Wonderen 2007] van Wonderen, J.H.; Knight, C.; Oganesyan, V.S.; George, S.J.; Zumft, W.G.; Cheesman, M.R. Activation of the cytochrome cd1 nitrite reductase from Paracoccus pantotrophus. Reaction of oxidized enzyme with substrate drives a ligand switch at heme c (2007), J. Biol. Chem., 282, 28207-28215.
[Basu 2008] Basu, S.; Azarova, N.A.; Font, M.D.; King, S.B.; Hogg, N.; Gladwin, M.T.; Shiva, S.; Kim-Shapiro, D.B. Nitrite reductase activity of cytochrome c (2008), J. Biol. Chem., 283, 32590-32597.
[Hira 2012] Hira, D.; Toh, H.; Migita, C.T.; Okubo, H.; Nishiyama, T.; Hattori, M.; Furukawa, K.; Fujii, T. Anammox organism KSU-1 expresses a NirK-type copper-containing nitrite reductase instead of a NirS-type with cytochrome cd1 (2012), FEBS Lett., 586, 1658-1663.
[Li 2013] Li, Y.; Bali, S.; Borg, S.; Katzmann, E.; Ferguson, S.J.; Schueler, D. Cytochrome cd1 nitrite reductase NirS is involved in anaerobic magnetite biomineralization in Magnetospirillum gryphiswaldense and requires NirN for proper d1 heme assembly (2013), J. Bacteriol., 195, 4297-4309.
[Tsuda 2013] Tsuda, A.; Ishikawa, R.; Koteishi, H.; Tange, K.; Fukuda, Y.; Kobayashi, K.; Inoue, T.; Nojiri, M. Structural and mechanistic insights into the electron flow through protein for cytochrome c-tethering copper nitrite reductase (2013), J. Biochem., 154, 51-60.
[Lin 2012] Lin, Y.W.; Nie, C.M.; Liao, L.F. Rational design of a nitrite reductase based on myoglobin: a molecular modeling and dynamics simulation study (2012), J. Mol. Model., 18, 4409-4415.
[Esclapez 2013] Esclapez, J.; Zafrilla, B.; Martínez-Espinosa, R.M.; Bonete, M.J. Cu-NirK from Haloferax mediterranei as an example of metalloprotein maturation and exportation via Tat system (2013), Biochim. Biophys. Acta, 1834, 1003-1009.
[Lintuluoto 2016] Lintuluoto, M.; Lintuluoto, J.M. DFT study on enzyme turnover including proton and electron transfers of copper-containing nitrite reductase (2016), Biochemistry, 55, 4697-4707 .
[Fukuda 2014a] Fukuda, Y.; Koteishi, H.; Yoneda, R.; Tamada, T.; Takami, H.; Inoue, T.; Nojiri, M. Structural and functional characterization of the Geobacillus copper nitrite reductase involvement of the unique N-terminal region in the interprotein electron transfer with its redox partner (2014), Biochim. Biophys. Acta, 1837, 396-405 .
[Pedroso 2016] Pedroso, H.A.; Silveira, C.M.; Almeida, R.M.; Almeida, A.; Besson, S.; Moura, I.; Moura, J.J.; Almeida, M.G. Electron transfer and docking between cytochrome cd1 nitrite reductase and different redox partners - a comparative study (2016), Biochim. Biophys. Acta, 1857, 1412-1421 .
[Adhikari 2017] Adhikari, U.K.; Rahman, M.M. Comparative analysis of amino acid composition in the active site of nirk gene encoding copper-containing nitrite reductase (CuNiR) in bacterial spp (2017), Comput. Biol. Chem., 67, 102-113 .
[Fukuda 2014b] Fukuda, Y.; Tse, K.M.; Lintuluoto, M.; Fukunishi, Y.; Mizohata, E.; Matsumura, H.; Takami, H.; Nojiri, M.; Inoue, T. Structural insights into the function of a thermostable copper-containing nitrite reductase (2014), J. Biochem., 155, 123-135 .
[Silveira 2015] Silveira, C.M.; Quintas, P.O.; Moura, I.; Moura, J.J.; Hildebrandt, P.; Almeida, M.G.; Todorovic, S. SERR spectroelectrochemical study of cytochrome cd1 nitrite reductase co-immobilized with physiological redox partner cytochrome c552 on biocompatible metal electrodes (2015), PLoS ONE, 10, e0129940 .
[Hira 2020] Hira, D.; Matsumura, M.; Kitamura, R.; Furukawa, K.; Fujii, T. Unique hexameric structure of copper-containing nitrite reductase of an anammox bacterium KSU-1 (2020), Biochem. Biophys. Res. Commun., 526, 654-660 .
[Sanchez 2018] Sanchez, C.; Minamisawa, K. Redundant roles of Bradyrhizobium oligotrophicum Cu-type (NirK) and cd1-type (NirS) nitrite reductase genes under denitrifying conditions (2018), FEMS Microbiol. Lett., 365, fny015 .
[Kobayashi 2018] Kobayashi, S.; Hira, D.; Yoshida, K.; Toyofuku, M.; Shida, Y.; Ogasawara, W.; Yamaguchi, T.; Araki, N.; Oshiki, M. Nitric oxide production from nitrite reduction and hydroxylamine oxidation by copper-containing dissimilatory nitrite reductase (NirK) from the aerobic ammonia-oxidizing archaeon, Nitrososphaera viennensis (2018), Microbes Environ., 33, 428-434 .